Organism: Homo sapiens
Source: OmniPath curated transcription factor targets

Targets, with the resources that list them (1):
- TBX21 (T-box transcription factor 21): KEGG

Transcription factor: TERF1 (telomeric repeat binding factor 1)
